Complex: Glycogen synthase-glycogenin complex, GYG2-GYS1 variant
Organism: Homo sapiens
Complex Portal accession: CPX-26493
Also called: GYG-GYS complex; GYS1-GYG2 complex,
Assembly: Heterooctamer

Glycogen synthase complex which extends the oligosaccharide chain formed by homodimeric glycogenin (GYG) glycosyltransferase. GYG initiates glucose polymerization by catalyzing the formation of a short alpha (1,4)-glucosyl chain which it covalently attaches via auto-glucosylation to form a glucose 1-O-tyrosyl linkage to Tyr-195 This primer glucose chain of 8-12 residues is then further elongated by the GYG-GYS complex, successively adding alpha-1,4-linked glucose residues to the nonreducing end of the polysaccharide chain, using UDP-glucose as the sugar donor with the release of UDP after which, GYG and GYS dissociate.

Properties: GYS1 forms a dimer of dimers with two major interfaces, both a tetrameric and a dimeric regulatory interface. A molecule of GYG2 binds to each corner of the GYS1 homotetramer. The activity of GYS is regulated posttranslationally by two mechanisms: activation by the effector Glucose-6-phosphate and inhibition by reversible phosphorylation at its N and C termini. Phosphorylations of specific residues are sensed by different arginine clusters, locking the GYS1 tetramer in an inhibited state via intersubunit interactions. Glucose-6-phosphate promotes a conformational change by disrupting these interactions and increases the flexibility of GYS1, which then becomes catalytically competent when the sugar donor UDP-glucose binds.

Gene Ontology: alpha-1,4-glucan glucosyltransferase (UDP-glucose donor) activity (GO:0004373); glycogen biosynthetic process (GO:0005978); catalytic complex (GO:1902494)

Components:
GYG2 (Glycogenin-2, UniProt O15488), 4 copies
GYS1 (Glycogen [starch] synthase, muscle, UniProt P13807), 4 copies

EC: 2.4.1.11
Rhea reactions: RHEA:18549
PDB structures: 8z0a
Evidence: physical interaction evidence used in manual assertion (ECO:0000353); emdb:EMD-39700
References: PMID 35835870